Equation: NADH + H2O = reduced beta-nicotinamide D-ribonucleotide + AMP + 2 H(+)
Left side:
- NADH [NADH(2−)]: CHEBI:57945; formula C21H27N7O14P2, charge -2; SMILES NC(=O)C1=CN([C@@H]2O[C@H](COP(=O)([O-])OP(=O)([O-])OC[C@H]3O[C@@H](n4cnc5c(N)ncnc54)[C@H](O)[C@@H]3O)[C@@H](O)[C@H]2O)C=CC1
- H2O [water]: CHEBI:15377; formula H2O, charge 0; SMILES O
Right side:
- reduced beta-nicotinamide D-ribonucleotide [NMNH(2−)]: CHEBI:90832; formula C11H15N2O8P, charge -2; SMILES NC(=O)C1=CN([C@@H]2O[C@H](COP(=O)([O-])[O-])[C@@H](O)[C@H]2O)C=CC1
- AMP [adenosine 5'-monophosphate(2−)]: CHEBI:456215; formula C10H12N5O7P, charge -2; SMILES Nc1ncnc2c1ncn2[C@@H]1O[C@H](COP(=O)([O-])[O-])[C@@H](O)[C@H]1O
- 2 x H(+) [hydron]: CHEBI:15378; formula H, charge 1; SMILES [H+]
Reaction SMILES (left to right): NC(=O)C1=CN([C@@H]2O[C@H](COP(=O)([O-])OP(=O)([O-])OC[C@H]3O[C@@H](N4C=NC5=C4N=CN=C5N)[C@H](O)[C@@H]3O)[C@@H](O)[C@H]2O)C=CC1.[H]O[H]>>NC(=O)C1=CN([C@@H]2O[C@H](COP(=O)([O-])[O-])[C@@H](O)[C@H]2O)C=CC1.NC1=NC=NC2=C1N=CN2[C@@H]1O[C@H](COP(=O)([O-])[O-])[C@@H](O)[C@H]1O.[H+].[H+]
Status: approved, chemically balanced.

Enzymes curated in Swiss-Prot (128 proteins, 114 organisms):
- Arabidopsis thaliana (Mouse-ear cress): NUDT10 (Q6NPD7); NUDT19 (Q94A82; experimental; PMID:18815383); NUDT2 (Q94B74; experimental; PMID:15878881); NUDT1 (Q9CA40; experimental; PMID:17804481); NUDT4 (Q9LE73); NUDT6 (Q9SJC4; curator inference; PMID:15878881); NUDT7 (Q9SU14)
- Caenorhabditis elegans: ndx-9 (Q19427; experimental; PMID:10873676)
- Escherichia coli (strain K12): nudC (P32664; experimental; PMID:25533955, PMID:7829480)
- Homo sapiens (Human): NUDT6 (P53370; experimental; PMID:37343711); NUDT13 (Q86X67; physiological direction left-to-right; by similarity); FLAD1 (Q8NFF5; physiological direction left-to-right; experimental; PMID:31351152); NUDT12 (Q9BQG2; physiological direction left-to-right; experimental; PMID:12790796)
- Mus musculus (Mouse): Nudt6 (Q8CH40; by similarity); Nudt13 (Q8JZU0; physiological direction left-to-right; experimental; PMID:28755312); Flad1 (Q8R123; physiological direction left-to-right; by similarity); Nudt12 (Q9DCN1; physiological direction left-to-right; by similarity)
- Saccharomyces cerevisiae (strain ATCC 204508 / S288c) (Baker's yeast): NPY1 (P53164; experimental; PMID:11361135)
- Triticum aestivum (Wheat): NPP (D9YT79; physiological direction left-to-right; experimental)
- Actinobacillus succinogenes (strain ATCC 55618 / DSM 22257 / CCUG 43843 / 130Z): nudC (A6VQT1; by sequence model)
- Bos taurus (Bovine): NUDT12 (Q29RH3; physiological direction left-to-right; by similarity)
- Caenorhabditis briggsae: flad-1 (Q626I0; physiological direction left-to-right; by similarity)
- Chromobacterium violaceum (strain ATCC 12472 / DSM 30191 / JCM 1249 / CCUG 213 / NBRC 12614 / NCIMB 9131 / NCTC 9757 / MK): nudC (Q7NTZ8; by sequence model)
- Citrobacter koseri (strain ATCC BAA-895 / CDC 4225-83 / SGSC4696): nudC (A8AKS7; by sequence model)
- Cronobacter sakazakii (strain ATCC BAA-894) (Enterobacter sakazakii): nudC (A7MJ81; by sequence model)
- Danio rerio (Zebrafish) (Brachydanio rerio): flad1 (Q68EH8; physiological direction left-to-right; by similarity)
- Deinococcus radiodurans (strain ATCC 13939 / DSM 20539 / JCM 16871 / CCUG 27074 / LMG 4051 / NBRC 15346 / NCIMB 9279 / VKM B-1422 / R1): nudC (Q9RV62; by sequence model)
- Edwardsiella ictaluri (strain 93-146): nudC (C5BHE7; by sequence model)
- Enterobacter sp. (strain 638): nudC (A4W5B9; by sequence model)
- Erwinia tasmaniensis (strain DSM 17950 / CFBP 7177 / CIP 109463 / NCPPB 4357 / Et1/99): nudC (B2VG76; by sequence model)
- Escherichia coli (strain 55989 / EAEC): nudC (B7LA85; by sequence model)
- Escherichia coli (strain ATCC 8739 / DSM 1576 / NBRC 3972 / NCIMB 8545 / WDCM 00012 / Crooks): nudC (B1IUQ1; by sequence model)
- Escherichia coli (strain K12 / DH10B): nudC (B1XBZ9; by sequence model)
- Escherichia coli (strain K12 / MC4100 / BW2952): nudC (C5A0T7; by sequence model)
- Escherichia coli (strain SE11): nudC (B6I5K7; by sequence model)
- Escherichia coli (strain SMS-3-5 / SECEC): nudC (B1LNU8; by sequence model)
- Escherichia coli (strain UTI89 / UPEC): nudC (Q1R5W2; by sequence model)
- Escherichia coli O127:H6 (strain E2348/69 / EPEC): nudC (B7UPF1; by sequence model)
- Escherichia coli O139:H28 (strain E24377A / ETEC): nudC (A7ZUL1; by sequence model)
- Escherichia coli O157:H7: nudC (Q8X6X7; by sequence model)
- Escherichia coli O157:H7 (strain EC4115 / EHEC): nudC (B5Z092; by sequence model)
- Escherichia coli O17:K52:H18 (strain UMN026 / ExPEC): nudC (B7NFT7; by sequence model)
- Escherichia coli O1:K1 / APEC: nudC (A1AIG7; by sequence model)
- Escherichia coli O45:K1 (strain S88 / ExPEC): nudC (B7MIY2; by sequence model)
- Escherichia coli O6:H1 (strain CFT073 / ATCC 700928 / UPEC): nudC (Q8FB75; by sequence model)
- Escherichia coli O6:K15:H31 (strain 536 / UPEC): nudC (Q0TA69; by sequence model)
- Escherichia coli O7:K1 (strain IAI39 / ExPEC): nudC (B7NRS9; by sequence model)
- Escherichia coli O8 (strain IAI1): nudC (B7M7Q5; by sequence model)
- Escherichia coli O81 (strain ED1a): nudC (B7N2J8; by sequence model)
- Escherichia coli O9:H4 (strain HS): nudC (A8A796; by sequence model)
- Escherichia fergusonii (strain ATCC 35469 / DSM 13698 / CCUG 18766 / IAM 14443 / JCM 21226 / LMG 7866 / NBRC 102419 / NCTC 12128 / CDC 0568-73): nudC (B7LUK6; by sequence model)
- Haemophilus influenzae (strain 86-028NP): nudC (Q4QNB3; by sequence model)
- Haemophilus influenzae (strain ATCC 51907 / DSM 11121 / KW20 / Rd): nudC (P44710; by sequence model)
- Haemophilus influenzae (strain PittEE): nudC (A5UA57; by sequence model)
- Haemophilus influenzae (strain PittGG): nudC (A5UGU3; by sequence model)
- Klebsiella pneumoniae subsp. pneumoniae (strain ATCC 700721 / MGH 78578): nudC (A6TGQ3; by sequence model)
- Klebsiella variicola (strain 342) (Klebsiella pneumoniae): nudC (B5XYE2; by sequence model)
- Macaca fascicularis (Crab-eating macaque) (Cynomolgus monkey): NUDT12 (Q4R7L8; physiological direction left-to-right; by similarity)
- Mannheimia succiniciproducens (strain KCTC 0769BP / MBEL55E): nudC (Q65W71; by sequence model)
- Mesocricetus auratus (Golden hamster): FLAD1 (A0A1U8CC89; physiological direction left-to-right; by similarity)
- Mycobacterium bovis (strain ATCC BAA-935 / AF2122/97): nudC (Q7TX14; by sequence model)
- Mycobacterium bovis (strain BCG / Pasteur 1173P2): nudC (A1KNJ7; by sequence model)
- Mycobacterium bovis (strain BCG / Tokyo 172 / ATCC 35737 / TMC 1019): nudC (C1AGW8; by sequence model)
- Mycobacterium tuberculosis (strain ATCC 25177 / H37Ra): nudC (A5U7L9; by sequence model)
- Mycobacterium tuberculosis (strain ATCC 25618 / H37Rv): nudC (P9WIX5; by sequence model)
- Mycobacterium tuberculosis (strain CDC 1551 / Oshkosh): nudC (P9WIX4; by sequence model)
- Pasteurella multocida (strain Pm70): nudC (P57965; by sequence model)
- Pectobacterium atrosepticum (strain SCRI 1043 / ATCC BAA-672) (Erwinia carotovora subsp. atroseptica): nudC (Q6DAL8; by sequence model)
- Pectobacterium carotovorum subsp. carotovorum (strain PC1): nudC (C6DHS8; by sequence model)
- Photobacterium profundum (strain SS9): nudC (Q6LLW5; by sequence model)
- Photorhabdus laumondii subsp. laumondii (strain DSM 15139 / CIP 105565 / TT01) (Photorhabdus luminescens subsp. laumondii): nudC (Q7N961; by sequence model)
- Pongo abelii (Sumatran orangutan) (Pongo pygmaeus abelii): FLAD1 (Q5RCH4; physiological direction left-to-right; by similarity); NUDT12 (Q5RD76; physiological direction left-to-right; by similarity)
- Pseudomonas aeruginosa (strain ATCC 15692 / DSM 22644 / CIP 104116 / JCM 14847 / LMG 12228 / 1C / PRS 101 / PAO1): nudC (O86062; by sequence model)
- Pseudomonas aeruginosa (strain LESB58): nudC (B7VB54; by sequence model)
- Pseudomonas aeruginosa (strain UCBPP-PA14): nudC (Q02KW6; by sequence model)
- Pseudomonas entomophila (strain DSM 28517 / CCUG 61470 / CECT 7985 / L48): nudC (Q1IBF8; by sequence model)
- Pseudomonas fluorescens (strain ATCC BAA-477 / NRRL B-23932 / Pf-5): nudC (Q4KBL2; by sequence model)
- Pseudomonas fluorescens (strain Pf0-1): nudC (Q3KC83; by sequence model)
- Pseudomonas paraeruginosa (strain DSM 24068 / PA7) (Pseudomonas aeruginosa (strain PA7)): nudC (A6V6Z8; by sequence model)
- Pseudomonas putida (strain ATCC 47054 / DSM 6125 / CFBP 8728 / NCIMB 11950 / KT2440): nudC (Q88FQ8; by sequence model)
- Pseudomonas putida (strain ATCC 700007 / DSM 6899 / JCM 31910 / BCRC 17059 / LMG 24140 / F1): nudC (A5W1F2; by sequence model)
- Pseudomonas putida (strain GB-1): nudC (B0KMR5; by sequence model)
- Pseudomonas putida (strain W619): nudC (B1J6H6; by sequence model)
- Pseudomonas savastanoi pv. phaseolicola (strain 1448A / Race 6) (Pseudomonas syringae pv. phaseolicola (strain 1448A / Race 6)): nudC (Q48IH8; by sequence model)
- Pseudomonas syringae pv. syringae (strain B728a): nudC (Q4ZTN0; by sequence model)
- Pseudomonas syringae pv. tomato (strain ATCC BAA-871 / DC3000): nudC (Q882A9; by sequence model)
- Rattus norvegicus (Rat): Flad1 (D4A4P4; physiological direction left-to-right; by similarity); Nudt6 (P70563; by similarity)
- Salmonella agona (strain SL483): nudC (B5F1H9; by sequence model)
- Salmonella choleraesuis (strain SC-B67): nudC (Q57H59; by sequence model)
- Salmonella dublin (strain CT_02021853): nudC (B5FQL1; by sequence model)
- Salmonella enteritidis PT4 (strain P125109): nudC (B5QYF1; by sequence model)
- Salmonella gallinarum (strain 287/91 / NCTC 13346): nudC (B5RFI8; by sequence model)
- Salmonella heidelberg (strain SL476): nudC (B4TCT5; by sequence model)
- Salmonella newport (strain SL254): nudC (B4T0Z8; by sequence model)
- Salmonella paratyphi A (strain AKU_12601): nudC (B5BJR5; by sequence model)
- Salmonella paratyphi A (strain ATCC 9150 / SARB42): nudC (Q5PKA4; by sequence model)
- Salmonella paratyphi B (strain ATCC BAA-1250 / SPB7): nudC (A9N0K8; by sequence model)
- Salmonella paratyphi C (strain RKS4594): nudC (C0Q2S8; by sequence model)
- Salmonella schwarzengrund (strain CVM19633): nudC (B4TQK6; by sequence model)
- Salmonella typhi: nudC (Q8Z328; by sequence model)
- Salmonella typhimurium (strain LT2 / SGSC1412 / ATCC 700720): nudC (Q9L9I5; by sequence model)
- Schizosaccharomyces pombe (strain 972 / ATCC 24843) (Fission yeast): SPBC1778.03c (Q9Y7J0; by similarity)
- Shigella boydii serotype 18 (strain CDC 3083-94 / BS512): nudC (B2TWI3; by sequence model)
- Shigella boydii serotype 4 (strain Sb227): nudC (Q31U01; by sequence model)
- Shigella dysenteriae serotype 1 (strain Sd197): nudC (Q32AG9; by sequence model)
- Shigella flexneri: nudC (Q83IS3; by sequence model)
- Shigella flexneri serotype 5b (strain 8401): nudC (Q0SY04; by sequence model)
- Shigella sonnei (strain Ss046): nudC (Q3YUY8; by sequence model)
- Stutzerimonas stutzeri (strain A1501) (Pseudomonas stutzeri): nudC (A4VLQ5; by sequence model)
- Vibrio atlanticus (strain LGP32) (Vibrio splendidus (strain Mel32)): nudC (B7VM66; by sequence model)
- Vibrio cholerae serotype O1 (strain ATCC 39315 / El Tor Inaba N16961): nudC (Q9KV27; by sequence model)
- Vibrio cholerae serotype O1 (strain ATCC 39541 / Classical Ogawa 395 / O395): nudC (A5F3M9; by sequence model)
- Vibrio cholerae serotype O1 (strain M66-2): nudC (C3LR63; by sequence model)
- Vibrio parahaemolyticus serotype O3:K6 (strain RIMD 2210633): nudC (Q87KQ7; by sequence model)
- Vibrio vulnificus (strain CMCP6): nudC (Q8DD17; by sequence model)
- Xenopus laevis (African clawed frog): flad1 (Q6ING7; physiological direction left-to-right; by similarity)
- Yersinia enterocolitica serotype O:8 / biotype 1B (strain NCTC 13174 / 8081): nudC (A1JIJ0; by sequence model)
- Yersinia pestis: nudC (Q8ZAQ5; by sequence model)
- Yersinia pestis (strain Pestoides F): nudC (A4TS22; by sequence model)
- Yersinia pestis bv. Antiqua (strain Angola): nudC (A9R8D3; by sequence model)
- Yersinia pestis bv. Antiqua (strain Antiqua): nudC (Q1C1V1; by sequence model)
- Yersinia pestis bv. Antiqua (strain Nepal516): nudC (Q1CN68; by sequence model)
- Yersinia pseudotuberculosis serotype I (strain IP32953): nudC (Q66FP3; by sequence model)
- Yersinia pseudotuberculosis serotype IB (strain PB1/+): nudC (B2K122; by sequence model)
- Yersinia pseudotuberculosis serotype O:1b (strain IP 31758): nudC (A7FNH4; by sequence model)
- Yersinia pseudotuberculosis serotype O:3 (strain YPIII): nudC (B1JJK8; by sequence model)

Literature: PMID:4381708, PMID:10873676, PMID:13428775, PMID:13549486, PMID:7829480, PMID:4405504, PMID:16328543, PMID:5862212

Enzyme classification: EC 3.6.1.22, NAD(+) diphosphatase
Gene Ontology function: GO:0035529 NADH pyrophosphatase activity
Cross-references: Reactome R-HSA-6809287.4; EcoCyc RXN0-4401; MetaCyc RXN0-4401; KEGG R11104
Rhea entry RHEA:48868.
